Pathway figure: Biosynthetic pathway of poly-beta-1,6-N-acetyl-D-glucosamine, which represents a major component of biofilm
Paper: A sophisticated virulence repertoire and colistin resistance of Citrobacter freundii ST150 from a patient with sepsis admitted to ICU in a tertiary care hospital in Uganda, East Africa: Insight from genomic and molecular docking analyses. Reuben S. Maghembe, et al. Infect Genet Evol. 2024 Apr 27;120(NA). PMC11069293, F2

Caption: The biosynthetic pathway of poly-beta-1,6-N-acetyl-D-glucosamine, which represents a major component of biofilm. The names of enzymes catalyzing the reactions are provided with their GenBank accession numbers in parentheses
